Regulon: sdr1 regulon
Species: Schizosaccharomyces pombe
Database: Gene Ontology annotations (PomBase)
Regulator gene: SPCC417.09c, transcription factor

Targets (2):
- SPOM_SPCC417.11C (SPCC417.11c), glutamate-1-semialdehyde 2,1-aminomutase aminotransferase: target of RNA polymerase II cis-regulatory region sequence-specific DNA binding, high-throughput direct assay, PMID 40015273
- SPOM_SPCC417.12 (SPCC417.12), carboxylesterase, type B family protein: target of RNA polymerase II cis-regulatory region sequence-specific DNA binding, high-throughput direct assay, PMID 40015273
